A biochemical reaction

[Equation]
N1-Methylguanine in tRNA(Phe) + Pyruvate + S-Adenosyl-L-methionine <=> 4-Demethylwyosine in tRNA(Phe) + L-Methionine + 5'-Deoxyadenosine + CO2 + H2O

[Compounds]
  H2O (C00001, H2O)
  CO2 (C00011, CO2)
  S-Adenosyl-L-methionine (C00019, C15H22N6O5S)
  Pyruvate (C00022, C3H4O3)
  L-Methionine (C00073, C5H11NO2S)
  5'-Deoxyadenosine (C05198, C10H13N5O3)
  N1-Methylguanine in tRNA(Phe) (C20688)
  4-Demethylwyosine in tRNA(Phe) (C20691, C13H16N5O8P(C5H8O6PR)n(C5H8O6PR)n)

[Substrate-product pairs]
  S-Adenosyl-L-methionine / L-Methionine (RC00021)
  N1-Methylguanine in tRNA(Phe) / 4-Demethylwyosine in tRNA(Phe) (RC03198)

Name of this reaction: tRNA(Phe)-N1-methylguanine,pyruvate acetaldehyde-lyase [tRNA(Phe)-4-demethylwyosine-forming, decarboxylating, dehydrating]
KEGG reaction R10552

[Enzymes]
  tRNA 4-demethylwyosine synthase (AdoMet-dependent) (EC 4.1.3.44)

[Cross-references]
  RHEA: 36350
